# 8 Malonyl-CoA + Acyl-carrier protein <=> 3,5,7,9,11,13,15-Heptaoxo-hexadecanoyl-[acp] + 8 CO2 + 8 CoA
KEGG reaction R09258

Equation:
8 Malonyl-CoA + Acyl-carrier protein <=> 3,5,7,9,11,13,15-Heptaoxo-hexadecanoyl-[acp] + 8 CO2 + 8 CoA

Compounds:
- CoA (C00010, C21H36N7O16P3S)
- CO2 (C00011, CO2)
- Malonyl-CoA (C00083, C24H38N7O19P3S)
- Acyl-carrier protein (C00229, HSR)
- 3,5,7,9,11,13,15-Heptaoxo-hexadecanoyl-[acp] (C12348, C16H17O8SR)

Substrate-product pairs:
- CoA / Malonyl-CoA (RC00004)
- Acyl-carrier protein / 3,5,7,9,11,13,15-Heptaoxo-hexadecanoyl-[acp] (RC00039)
- Malonyl-CoA / 3,5,7,9,11,13,15-Heptaoxo-hexadecanoyl-[acp] (RC02931)
- Malonyl-CoA / 3,5,7,9,11,13,15-Heptaoxo-hexadecanoyl-[acp] (RC02932)
- Malonyl-CoA / 3,5,7,9,11,13,15-Heptaoxo-hexadecanoyl-[acp] (RC02947)

Pathways:
- Biosynthesis of type II polyketide backbone (map01056)
- Metabolic pathways (map01100)
- Biosynthesis of secondary metabolites (map01110)

Modules:
- Type II polyketide backbone biosynthesis, acyl-CoA + malonyl-CoA => polyketide (M00778)

Enzymes:
- (EC 2.3.1.-)

Orthologs:
- minimal PKS ketosynthase (KS/KS alpha) (actI1, oxyA, K05551)
- minimal PKS chain-length factor (CLF/KS beta) (actI2, oxyB, K05552)
- minimal PKS acyl carrier protein (actI3, oxyC, K05553)

Comment:
- minimal PKS, actIORF1+actIORF2+actIORF3
